# Fur regulon

Organism: Photobacterium profundum SS9
Source: RegPrecise 3
Regulator type: Transcription factor
Regulation mode: repressor (activator)
Size: 71 genes in 28 operons
Method: comparative genomics reconstruction; positions are relative to the first gene's start codon

Regulated operons:
Operon PBPRA1567
  Site: TAATGATAATGATTGTCATCT at -160 (score 5.4)
  PBPRA1567: putative hemolysin secretion ATP-binding protein
Operon PF11449
  Sites: ACTTGATAATAATTCTCATTT at -77 (score 5.7); TAATAATTCTCATTTGCATTT at -71 (score 4.4)
  PF11449 (PBPRB2013): Predicted manganese transporter, 11 TMS
Operon PBPRB1034-PBPRB1033-PBPRB1032-PBPRB1031-PBPRB1030-PBPRB1029
  Sites: TAATACAAATAATAATTATTT at -141 (score 4.9); AAATAATAATTATTTTCATTA at -135 (score 5.9)
  PBPRB1034: hypothetical protein
  PBPRB1033: hypothetical protein
  PBPRB1032: High-affinity iron permease
  PBPRB1031: BarJ
  PBPRB1030: hypothetical protein
  PBPRB1029: hypothetical protein
Operon hutW-huvX-hutZ
  Sites: GAATAATATCAATTATCATTT at -342 (score 5.4); AAATAAGATTGATTATCATTT at -287 (score 5.8)
  hutW (PBPRA2102): Radical SAM family protein HutW, similar to coproporphyrinogen III oxidase, oxygen-independent, associated with heme uptake
  huvX (PBPRA2101): Putative heme iron utilization protein
  hutZ (PBPRA2100): Pyridoxamine 5'-phosphate oxidase-related putative heme iron utilization protein # hutZ
Operon COG3315
  Site: TAATGATAGTCATTATCATCT at -45 (score 5.4)
  COG3315 (PBPRA0166): O-Methyltransferase involved in polyketide biosynthesis
Operon sodA-PF10952
  Site: TAATGCGAGTAATTATCATTA at -54 (score 5.4)
  sodA (PBPRA2569): Manganese superoxide dismutase (EC 1.15.1.1)
  PF10952 (PBPRA2570): Protein of unknown function (DUF2753)
Operon PF03929-PF10029-cbiM-VIBHAR_06747-VIBHAR_06746-PF01297-COG1121-COG1108-COG0803
  Site: CAATGAAAACGATTATCAATT at -87 (score 5.3)
  PF03929 (PBPRB1213): Uncharacterized protein involved in iron uptake
  PF10029 (PBPRB1212): Predicted periplasmic protein (DUF2271)
  cbiM (PBPRB1211): ABC-type Co2+ transport system, periplasmic component
  VIBHAR_06747 (PBPRB1210): conserved hypothetical protein
  VIBHAR_06746 (PBPRB1209): conserved hypothetical protein
  PF01297 (PBPRB1208): ABC transporter, metal-binding lipoprotein
  COG1121 (PBPRB1207): ABC-type Mn/Zn transport systems, ATPase component
  COG1108 (PBPRB1206): ABC-type Mn2+/Zn2+ transport systems, permease components
  COG0803 (PBPRB1205): ABC-type metal ion transport system, periplasmic component/surface adhesin
Operon VV20793-VV20794
  Site: AATTGATAATGAATATCATTA at -54 (score 5.9)
  VV20793 (PBPRB1172): Conserved hypothetical protein
  VV20794 (PBPRB1173): ABC transporter, ATP-binding protein
Operon hutA
  Site: TAACGATAGTAATTCTCATTT at -79 (score 5.3)
  hutA (PBPRA1535): TonB-dependent heme and hemoglobin receptor HutA ; TonB-dependent hemin , ferrichrome receptor
Operon fbpA-fbpB-fbpC
  Site: TATTGATAATTGTTATCATTG at -2 (score 5.5)
  fbpA (PBPRA3184): Ferric iron ABC transporter, iron-binding protein
  fbpB (PBPRA3183): Ferric iron ABC transporter, permease protein
  fbpC (PBPRA3182): Ferric iron ABC transporter, ATP-binding protein
Operon fhuE
  Site: AAATGCTAACAATTATCACTT at -160 (score 5.7)
  fhuE (PBPRB1222): Putative ferrichrome-iron receptor
Operon PF11932-exbB1-exbB2-exbD2-tonB-VC1543
  Sites: AAATGAGATTCATTTTCAATT at -98 (score 5.6); AAATACTATTGATGAGCAATA at -20 (score 4.4)
  PF11932 (PBPRB0694): hypothetical protein
  exbB1 (PBPRB0695): Biopolymer transport protein ExbB-related protein
  exbB2 (PBPRB0696): TonB system transport protein ExbB2
  exbD2 (PBPRB0697): TonB system transport protein ExbD2
  tonB (PBPRB0698): Periplasmic protein TonB
  VC1543 (PBPRB0699): TPR domain protein, putative component of TonB system
Operon COG0778
  Site: TTGTAAGAGCAATTATTATTT at -19 (score 4.3)
  COG0778 (PBPRA2593): Nitroreductase
Operon VCA1041
  Site: TAATGCGAATGAATATCATTT at -63 (score 5.7)
  VCA1041 (PBPRB0614): Phosphomannomutase
Operon viuB
  Site: AAATGATAATGGTTTTCATTA at -45 (score 5.9)
  viuB (PBPRB1812): Vibriobactin utilization protein ViuB
Operon COG2910
  Site: TAATACGAATTAGAATCATTA at -46 (score 4.6)
  COG2910 (PBPRB1864): Putative NADH-flavin reductase
Operon feoA-feoB
  Site: AAACTATAATAGTTATCATTT at -97 (score 5.2)
  feoA (PBPRB1905): Ferrous iron transport protein A
  feoB (PBPRB1904): Ferrous iron transport protein B
Operon fhuA-fhuC-fhuD
  Site: CAATGATAGTAGTTATCATTG at -138 (score 4.7)
  fhuA (PBPRA1566): TonB-dependent outer membrane receptor for iron siderophores
  fhuC (PBPRA1565): Ferrichrome transport ATP-binding protein FhuC
  fhuD (PBPRA1564): Ferrichrome-binding periplasmic protein precursor (TC 3.A.1.14.3)
Operon PBPRB1816-PBPRB1815-VIBHAR_01766
  Site: GATTGATAACTATTTTTATTT at -121 (score 5.3)
  PBPRB1816: Ferrichrome transport system permease protein FhuB (TC 3.A.1.14.3)
  PBPRB1815: ABC-type Fe3+-siderophore transport system, permease component
  VIBHAR_01766 (PBPRB1814): Ferrichrome transport ATP-binding protein FhuC (TC 3.A.1.14.3)
Operon fecB
  Site: AAATAAAAATAGTTATCAATC at -69 (score 5.3)
  fecB (PBPRB1817): Iron(III) dicitrate transport system, periplasmic iron-binding protein FecB (TC 3.A.1.14.1)
Operon bfd-bfr
  Site: AAATGCAAACGATTCTCGTTT at -59 (score 5.1)
  bfd (PBPRA0317): Bacterioferritin-associated ferredoxin
  bfr (PBPRA0318): Bacterioferritin
Operon ptrB-hutR-VCA0065-VCA0066-PBPRB0975
  Site: AAATGAGAATCATTCTTGATC at -73 (score 5)
  ptrB (PBPRB0979): Protease II (EC 3.4.21.83)
  hutR (PBPRB0978): TonB-dependent heme receptor HutR
  VCA0065 (PBPRB0977): Hypothetical with regulatory P domain of a subtilisin-like proprotein convertase
  VCA0066 (PBPRB0976): Hypothetical protein in cluster with HutR, VCA0066 homolog
  PBPRB0975: hypothetical protein
Operon tonB-hmu-exbB-hmu-exbD-hmu-hmuT-hmuU-hmuV
  Sites: AAATGATAATCAATCTTATTT at -196 (score 5.8); AAATGATAATTGATATTATTC at -141 (score 5.4)
  tonB-hmu (PBPRA2103): Periplasmic protein TonB involved in hemin uptake
  exbB-hmu (PBPRA2104): TonB system transport protein ExbB involved in hemin uptake
  exbD-hmu (PBPRA2105): TonB system transport protein ExbD involved in hemin uptake
  hmuT (PBPRA2106): Hemin ABC transporter, periplasmic hemin-binding protein
  hmuU (PBPRA2107): Hemin ABC transporter, permease component
  hmuV (PBPRA2108): Hemin ABC transporter, ATP-binding subunit
Operon nrfB-nfrC-nrfD
  Sites: TAATGAGAATGGGTGTCAATT at -208 (score 4.8); AATTGCAAATGGTTTTTATTT at -191 (score 5.1)
  nrfB (PBPRA1259): Cytochrome c-type protein NrfB precursor
  nfrC (PBPRA1260): Putative nitrite reductase, Fe-S protein (NrfC)
  nrfD (PBPRA1261): Putative nitrate reductase, formate dependent (NrfD)
Operon COG3016
  Sites: TATTGATATTGATTATCAGTT at -190 (score 5.4); ATTTGATAATCAATATCAACT at -167 (score 4.9)
  COG3016 (PBPRA2792): Conserved hypothetical iron-regulated protein
Operon VC0074
  Site: AACTGATAATGATTAGCGTTT at -19 (score 5.2)
  VC0074 (PBPRA3532): conserved hypothetical protein
Operon COG4771
  Site: TAACGATAATAATTATCATTC at -43 (score 5.5)
  COG4771 (PBPRB1825): Outer membrane receptor for ferrienterochelin, TonB-dependent
Operon feoA-feoB-feoC
  Site: AAATACTAATAATTCTTATTA at -36 (score 5.6)
  feoA (PBPRA1058): Ferrous iron transport protein A
  feoB (PBPRA1059): Ferrous iron transport protein B
  feoC (PBPRA1060): Ferrous iron transport protein C

Biological process: Iron homeostasis
Effector: Iron ion, (Fe2+)
Regulator family: FUR
Regulator locus tag: PBPRA1035
Regulog: Fur - Vibrionales
